MNXR130558: 3alpha-hydroxysteroid dehydrogenase (Re-specific)

Reaction: NADH + 3-Oxo-5beta-glycocholanate = glycolithocholate + NAD(+)
Not balanced or not checked.
Compounds:
- NADH (MNXM10; chebi:57945), C21H27N7O14P2, charge -2, SMILES NC(=O)C1=CN([C@@H]2O[C@H](COP(=O)([O-])OP(=O)([O-])OC[C@H]3O[C@@H](N4C=NC5=C4N=CN=C5N)[C@H](O)[C@@H]3O)[C@@H](O)[C@H]2O)C=CC1
- 3-Oxo-5beta-glycocholanate (MNXM164258; sabiorkM:26641)
- glycolithocholate (MNXM736494; chebi:60008), C26H42NO4, charge -1, SMILES C[C@H](CCC(=O)NCC(=O)[O-])[C@H]1CC[C@H]2[C@@H]3CC[C@@H]4C[C@H](O)CC[C@]4(C)[C@H]3CC[C@]12C
- NAD(+) (MNXM8; chebi:57540), C21H26N7O14P2, charge -1, SMILES NC(=O)C1=CC=C[N+]([C@@H]2O[C@H](COP(=O)([O-])OP(=O)([O-])OC[C@H]3O[C@@H](N4C=NC5=C4N=CN=C5N)[C@H](O)[C@@H]3O)[C@@H](O)[C@H]2O)=C1
EC numbers: 1.1.1.213 (3alpha-hydroxysteroid dehydrogenase (Re-specific))

The same reaction in each source database:
- SABIO-RK 11508: NAD+ + Glycolithocholate = NADH + H+ + 3-Oxo-5beta-glycocholanate
